3-hydroxy-2-naphthoic acid o-aniside
organism not stated, Comparative Toxicogenomics Database, MeSH C024137

3-hydroxy-2-naphthoic acid o-aniside results in increased expression of mRNA:
- NR3C1 (PMID 24518828)
